(2R,4S)-ketoconazole (cpd39890) in ModelSEED biochemistry

formula C26H29Cl2N4O4, charge 1; SMILES CC(=O)N1CCN(c2ccc(OC[C@H]3CO[C@](Cn4cc[nH+]c4)(c4ccc(Cl)cc4Cl)O3)cc2)CC1; InChIKey XMAYWYJOQHXEEK-OZXSUGGESA-O

Synonyms: (2R,4S)-1-acetyl-4-(4-{[2-(2,4-dichlorophenyl)-2-(1H-imidazol-1-ylmethyl)-1,3-dioxolan-4-yl]methoxy}phenyl)piperazine; 1-acetyl-4-(4-{[(2R,4S)-2-(2,4-dichlorophenyl)-2-(1H-imidazol-1-ylmethyl)-1,3-dioxolan-4-yl]methoxy}phenyl)piperazine

ChEBI 48336

Formed in:
- H2O [inside] + ATP [inside] + (2R,4S)-ketoconazole [inside] => ADP [inside] + Phosphate [inside] + H+ [inside] + (2R,4S)-ketoconazole [outside] (rxn55153)